# Norbormide
KEGG compound C19139

[Properties]
- Formula: C33H25N3O3
- Exact mass: 511.1896
- Mol weight: 511.57

[Classification]
- Pesticides > Obsolete pesticides > Rodenticides > Others

[Cross-references]
- CAS: 991-42-4
- PubChem: 124489811
